MNXR120831: long-chain-acyl-CoA--trehalose acyltransferase

Reaction: octadecanoyl-CoA (MNXM1104352) + alpha,alpha-trehalose (MNXM1364185) = alpha-D-Glucopyranosyl 2-O-stearoyl-alpha-D-glucopyranoside (MNXM166015) + CoA (MNXM727276)
Mass and charge balanced.
EC numbers: 2.3.1.279 (long-chain-acyl-CoA--trehalose acyltransferase); 2.3.1.cz

The same reaction in each source database:
- MetaCyc RXN-17316: stearoyl-CoA + alpha,alpha-trehalose => 2-stearoyl-trehalose + coenzyme A
- ModelSEED rxn43554: strcoa + TRHL = CoA + 2-stearoyl-trehalose
